Pathway figure: Proapoptotic signalling pathways activated in NGF-deprived sympathetic neurons
Paper: Programmed cell death during neuronal development: the sympathetic neuron model. M Kristiansen, et al. Cell Death Differ. 2014 Jul;21(7):1025-1035. PMC4207485, Figure 5

Caption: Proapoptotic signalling pathways activated in NGF-deprived sympathetic neurons. When sympathetic neurons are deprived of NGF, the MLK-JNK-c-Jun pathway is activated. MLKs phosphorylate MAP kinase kinases such as MKK4/7, which in turn phosphorylate JNKs. JNK activity increases leading to the phosphorylation of the AP-1 transcription factors c-Jun and ATF2. This increases the ability of c-Jun to activate the transcription of target genes such as bim, dp5 and c-jun itself. c-Jun can also bind to AP-1 sites in the promoter of mkp1, which encodes a MAPK phosphatase that acts as a negative regulator of the JNK pathway. The MLK inhibitor CEP-11004, which prevents JNK activation, and dominant-negative c-Jun reduce the induction of c-Jun, Bim and Dp5 and block cell death
